Relations of Homo sapiens SPATA8-AS1 in Comparative Toxicogenomics Database, through Pathway Commons

SPATA8-AS1 is affected by folic acid [PMID 21867686].